Data on one enzyme class from the literature (BRENDA)

Natural substrates and products:
- (R)-all-trans-13,14-dihydroretinol + acceptor <=> all-trans-retinol + reduced acceptor (retinol saturase catalyzes the saturation of all-trans-retinol to produce (R)-all-trans-13,14-dihydroretinol); Mus musculus [Moise 2010]
- 10'-apo-beta-carotene-3,10'-diol + acceptor; comment, then products: i.e. galloxanthin 11',12'-dihydro-10'-apo-beta-carotene-3,10'-diol + reduced acceptor; Danio rerio [Weber 2020]
- all-trans-13,14-dihydroretinol + acceptor -> all-trans-retinol + reduced acceptor; Mus musculus [Chen 2011]
- all-trans-13,14-dihydroretinol + FAD -> all-trans-retinol + FADH2; Mus musculus, Homo sapiens, Mus musculus C57BL/6J, Danio rerio, Rattus norvegicus [Heidenreich 2017, Weber 2020]
- all-trans-13,14-dihydroretinol + NAD+ -> all-trans-retinol + NADH + H+; Mus musculus, Homo sapiens, Mus musculus C57BL/6J, Danio rerio, Rattus norvegicus [Heidenreich 2017, Weber 2020]
- all-trans-13,14-dihydroretinol + NADP+ -> all-trans-retinol + NADPH + H+; Mus musculus, Homo sapiens, Mus musculus C57BL/6J, Danio rerio, Rattus norvegicus [Heidenreich 2017, Weber 2020]
- all-trans-retinol + reduced acceptor -> all-trans-13,14-dihydroretinol + acceptor; Mus musculus, Homo sapiens [Moise 2004, Schupp 2009]
- all-trans-retinol + reduced acceptor => all-trans-13,14-dihydroretinol + acceptor; Homo sapiens [Moise 2009]

Substrates and products:
- 10'-apo-beta-carotene-3,10'-diol + acceptor i.e. galloxanthin; products: 11',12'-dihydro-10'-apo-beta-carotene-3,10'-diol + reduced acceptor; Danio rerio [Weber 2020]
- all-trans-13,14-didehydroretinol + reduced acceptor -> all-trans-13,14-dihydro-3,4-didehydroretinol + acceptor; Mus musculus [Moise 2007]
- all-trans-13,14-didehydroretinol + reduced acceptor -> all-trans-13,14-dihydro-3,4-didehydroretinol + acceptor (product: preferred product); Danio rerio [Moise 2007]
- all-trans-13,14-didehydroretinol + reduced acceptor -> all-trans-7,8-dihydro-3,4-didehydroretinol + acceptor; Danio rerio [Moise 2007]
- all-trans-13,14-dihydroretinol + FAD -> all-trans-retinol + FADH2; Mus musculus, Danio rerio, Homo sapiens, Rattus norvegicus [Weber 2020]
- all-trans-13,14-dihydroretinol + NAD+ -> all-trans-retinol + NADH + H+; Mus musculus, Danio rerio, Homo sapiens, Rattus norvegicus [Weber 2020]
- all-trans-13,14-dihydroretinol + NADP+ -> all-trans-retinol + NADPH + H+; Mus musculus, Danio rerio, Homo sapiens, Rattus norvegicus [Weber 2020]
- all-trans-13,14-dihydroretinol + reduced acceptor -> all-trans-13,14-dihydro-3,4-didehydroretinol + acceptor; Danio rerio [Moise 2007]
- all-trans-3,4-didehydroretinol + reduced acceptor -> all-trans-13,14-dihydro-3,4-didehydroretinol + acceptor (all-trans-3,4-didehydroretinol is preferentially converted to all-trans-13,14-dihydro-3,4-didehydroretinol); Danio rerio [Moise 2007]
- all-trans-7,8-dihydroretinol + acceptor -> all-trans-retinol + reduced acceptor; Danio rerio [Weber 2020]
- all-trans-7,8-dihydroretinol + reduced acceptor -> all-trans-7,8-dihydro-3,4-didehydroretinol + acceptor; Danio rerio [Moise 2007]
- all-trans-retinol + reduced acceptor -> all-trans-13,14-dihydroretinol + acceptor; Mus musculus, Danio rerio [Moise 2007, Nagaoka-Yasuda 2007]
- all-trans-retinol + reduced acceptor -> all-trans-7,8-dihydroretinol + acceptor (product: all-trans-7,8-dihydroretinol is the preferred product); Danio rerio [Moise 2007]
- all-trans-retinol + reduced acceptor -> all-trans-7,8-dihydroretinol + acceptor (product: preferred product); Danio rerio [Moise 2007]
- the recombinant enzyme expressed in HEK-293 cells is inactive on lycopene, and instead catalyzed saturation of all trans-retinol at the 13-14 double bond to generate all-trans-13,14-dihydroretinol. Saturation introduces a chiral C13 atom, RetSat selectively produces (R)-all-trans-13,14-dihydroretinol. In contrast to the murine protein, zebrafish RetSat saturates either the 7-8 or the 13-14 double bonds of the retinol side chain. Zebra fish RetSat expressed in HEK-293 cells catalyzes the formation of 11',12'-dihydro-10'-apo-beta-carotene-3,10'-diol (dihydrogalloxanthin) from 10'-apo-beta-carotene-3,10'-diol (galloxanthin) Danio rerio ? the recombinant enzyme expressed in HEK-293 cells is inactive on lycopene, and instead catalyzed saturation of all trans-retinol at the 13-14 double bond to generate all-trans-13,14-dihydroretinol. Saturation introduces a chiral C13 atom, RetSat selectively produces (R)-all-trans-13,14-dihydroretinol. The enzyme is inactive on lycopene; products: (not stated); Mus musculus [Weber 2020]

Cofactors:
- retinol saturase (RetSat) is an NADH/NADPH- or FADH-dependent oxidoreductase; Mus musculus, Homo sapiens [Heidenreich 2017]
- FAD; Mus musculus, Homo sapiens, Danio rerio, Rattus norvegicus [Heidenreich 2017, Weber 2020]
- FAD (FAD/NAD dinucleotide binding motif); Mus musculus, Homo sapiens [Schupp 2009]
- NAD+; Mus musculus, Homo sapiens, Danio rerio, Rattus norvegicus [Heidenreich 2017, Weber 2020]
- NAD+ (FAD/NAD dinucleotide binding motif); Mus musculus, Homo sapiens [Schupp 2009]
- NADP+; Mus musculus, Homo sapiens, Danio rerio, Rattus norvegicus [Heidenreich 2017, Weber 2020]
- the N-terminal signal peptide (aa 1-18) serves as a docking site for either FAD or NAD+/NADP+ cofactors; Mus musculus [Weber 2020]

Activators (+):
- peroxisome proliferator activated receptor gamma (PPARgamma); Mus musculus, Homo sapiens [Schupp 2009]
- thiazolidinedione; Mus musculus, Homo sapiens [Schupp 2009]

Inhibitors (-):
- a short hairpin RNA targeting retinol saturase strongly protects cells from tert-butylhydroperoxide and H2O2 by specifically reducing the expression of retinol saturase; Mus musculus [Nagaoka-Yasuda 2007]

Function:
- RetSat deficiency leads to up-regulation of PPARgamma and PPARgamma target expression; Mus musculus [Moise 2010]
- the mouse pluripotent P-19 cell metabolizes retinol to all-trans-retinoic acid, analysis of expression of enzymes in the cell involved in the pathway, overview; Mus musculus [Chen 2011]
- evolution The zebrafish RetSat enzyme exists in two isozymes, a and b, where a ist the active form and b (UniProt ID B0S6C5) is inactive; Danio rerio [Weber 2020]
- malfunction (liver-specific depletion of RetSat in dietary obese mice lowers hepatic and circulating TGs and normalizes hyperglycemia. Mechanistically, RetSat depletion reduces the activity of carbohydrate response element binding protein (ChREBP), a cellular hexose-phosphate sensor and inducer of lipogenesis. RetSat depletion impairs the nuclear accumulation of ChREBP. Defects upon RetSat depletion are rescued by ectopic expression of ChREBP but not by its putative enzymatic product 13,14-dihydroretinol, suggesting that RetSat affects hepatic glucose sensing independent of retinol conversion. RetSat depletion in adipocyte precursor cells impaires their adipogenic conversion in vitro, and the enzyme expression in adipose tissue is downregulated in obesity. Several glycolytic genes, including aldolase (Aldoa), phosphofructokinase, liver (Pfkl) and pyruvate kinase, liver (Pklr) are downregulated upon RetSat depletion, enzyme expression analysis); Mus musculus [Heidenreich 2017]
- malfunction deletion of the N-terminal signal peptide prevents endoplasmic reticulum localization and lowers protein stability. When depleting RetSat in 3T3-L1 preadipocytes (a widely used cell model for adipogenesis), adipocyte differentiation is impaired. Surprisingly, supplementing these cells with all-trans-13,14-dihydroretinol failed to rescue differentiation. Differentiation of RetSat-depleted cells is rescued by adding a synthetic PPARgamma agonist, and RetSat overexpression induced PPARgamma activity during differentiation. Retsat deletion causes impaired long-term phagocytosis of apoptotic cells by peritoneal and bone marrow-derived macrophages. This effect can be rescued by providing the recombinant bridging molecule milk fat globule EGF-factor 8, whose expression is lower in RetSat-deficient macrophages. Female Retsat knockout mice are prone to develop mild systemic lupus erythematosus-like autoimmunity upon aging, and display increased spleen weights, delayed clearance of apoptotic cells, and deposition of immune complexes in organs such as the kidney. RetSat depletion in NIH3T3 cells strongly increased cell viability upon exposure to tertbutyl hydroperoxide (BHP) or H2O2. Fibroblasts depleted of RetSat are not protected from UV light or paraquat-induced stress, suggesting that loss of RetSat increases resistance selectively to damage elicited by peroxides; Mus musculus [Weber 2020]
- malfunction Retsat shows reduced transcript levels in mammary adenocarcinomas and hyperplastic bladder tissue compared with normal control tissues in rats. RETSAT mutations have been identified in rare undifferentiated tongue sarcoma and malignant melanoma. These findings link low expression or mutation of RetSat to tumor development; Rattus norvegicus [Weber 2020]
- metabolism (hepatic RETSAT correlates with obesity and steatosis in humans); Homo sapiens [Heidenreich 2017]
- metabolism (retinol signaling plays an important role in the establishment and maintenance of cellular phenotype in embryonic and adult vertebrate tissues. all-trans-Retinoic acid functions as the activating ligand for a family of ligand-activated transcription factors, the retinoic acid receptors, which form heterodimers with the retinoid X receptors to regulate gene transcription. Through its activation of the receptors, all-trans-retinoic acid regulates the expression of over 500 protein-coding genes); Mus musculus [Chen 2011]
- metabolism RetSat is involved in hepatic glucose and lipid metabolism; Mus musculus, Danio rerio, Homo sapiens [Weber 2020]
- physiological function (RetSat is required for adipocyte differentiation in the 3T3-L1 cell culture model, analysis of the mechanism involved in this putative proadipogenic effect of RetSat, overview. RetSat-null mice have normal levels of retinol and retinyl palmitate in liver, serum, and adipose tissue, but, in contrast to wild-type mice, are deficient in the production of all-trans-13,14-dihydroretinol from dietary vitamin A. Despite accumulating more fat, RetSat-null mice maintained on either low-fat or high-fat diets gain weight and have similar rates of food intake as age- and gender-matched wild-type control littermates, ablation of RetSat does not result in alterations in total body weight gain but could still affect the relative composition and size of adipose stores, phenotype, overview); Mus musculus [Moise 2010]
- physiological function (cellular RetSat protein localizes primarily to the endoplasmic reticulum and catalyzes the conversion of retinol to 13,14-dihydroretinol (13,14-dhretinol), a retinoid metabolite that can act as precursor for the generation of 13,14-dihydroretinoic acid. Retinol saturase coordinates liver metabolism by regulating ChREBP activity. The oxidoreductase retinol saturase (RetSat) is involved in the development of fatty liver. Hepatic RetSat expression correlates with steatosis and serum triglycerides (TGs) in humans. Major transcriptional regulators of RetSat expression include peroxisome proliferator-activated receptor alpha (PPARalpha) and forkhead box O1 (FoxO1) in liver, and PPARgamma in adipose tissue, where RetSat's expression is robustly induced during the differentiation of precursor cells into adipocytes); Homo sapiens [Heidenreich 2017]
- physiological function (cellular RetSat protein localizes primarily to the endoplasmic reticulum and catalyzes the conversion of retinol to 13,14-dihydroretinol (13,14-dhretinol), a retinoid metabolite that can act as precursor for the generation of 13,14-dihydroretinoic acid. Retinol saturase coordinates liver metabolism by regulating ChREBP activity. The oxidoreductase retinol saturase (RetSat) is involved in the development of fatty liver. Hepatic RetSat expression correlates with steatosis and serum triglycerides (TGs) in humans. RetSat is elevated in obese mouse liver and controls lipid metabolism); Mus musculus [Heidenreich 2017]
- physiological function retinol saturase (RetSat) is an oxidoreductase that is expressed in metabolically active tissues and is highly regulated in conditions related to insulin resistance and type 2 diabetes. RetSat has been implicated in adipocyte differentiation, hepatic glucose and lipid metabolism, macrophage function, vision, and the generation of reactive oxygen species (ROS); Danio rerio [Weber 2020]
- physiological function retinol saturase (RetSat) is an oxidoreductase that is expressed in metabolically active tissues and is highly regulated in conditions related to insulin resistance and type 2 diabetes. RetSat has been implicated in adipocyte differentiation, hepatic glucose and lipid metabolism, macrophage function, vision, and the generation of reactive oxygen species (ROS). Function of RetSat and dihydroretinol in retinoid homeostasis, overview. RetSat enhances adipocyte differentiation independently of dihydroretinol formation. RetSat may drive differentiation by activating PPARgamma. RetSat is required for glucose-induced ChREBP activity and its nuclear accumulation in primary mouse hepatocytes, thus identifying RetSat as novel upstream regulator of this glucose-sensing transcription factor. RetSat regulation of carbohydrate response element-binding protein (ChREBP) is independent of dihydroretinol formation. In NIH3T3 cells RetSat is a major mediator of oxidative stress sensitivity; Mus musculus [Weber 2020]
- physiological function retinol saturase (RetSat) is an oxidoreductase that is expressed in metabolically active tissues and is highly regulated in conditions related to insulin resistance and type 2 diabetes. RetSat has been implicated in adipocyte differentiation, hepatic glucose and lipid metabolism, macrophage function, vision, and the generation of reactive oxygen species (ROS). Function of RetSat and dihydroretinol in retinoid homeostasis, overview. RETSAT expression in liver correlates with obesity, hepatic steatosis, and the expression of carbohydrate response element-binding protein (ChREBP) target genes; Homo sapiens [Weber 2020]
- physiological function retinol saturase (RetSat) is an oxidoreductase that is expressed in metabolically active tissues and is highly regulated in conditions related to insulin resistance and type 2 diabetes. RetSat has been implicated in adipocyte differentiation, hepatic glucose and lipid metabolism, macrophage function, vision, and the generation of reactive oxygen species (ROS). The regulation of RetSat by Zfx in stem cells and its role in retinoid homeostasis may imply relevance for cell proliferation and tumorigenesis; Rattus norvegicus [Weber 2020]

Expression:
- effect of retinol on gene expressions in P-19 cells, overview; Mus musculus [Chen 2011]
- down-regulated (in adipocytes down-regulated in obesity); Mus musculus, Homo sapiens [Schupp 2009]
- forkhead box O1 (FOXO1), a transcription factor under the control of insulin that regulates gluconeogenesis, shows binding near to the Retsat gene in mouse liver and transactivates its expression in primary hepatocytes. Retsat is also expressed in stem cells and is regulated by zinc-finger protein X-linked (Zfx). Zfx deletion in embryonic and hematopoietic stem cells of mice reduced Retsat mRNA expression. RetSat mRNA and protein expression is robustly upregulated during the differentiation of white pre-adipocytes of murine origin (up-regulated); Mus musculus [Weber 2020]
- major transcriptional regulators of RetSat are the nuclear peroxisome proliferator-activated receptor alpha (PPARalpha) in organs such as liver and PPARgamma in adipose tissue through a PPAR-response element (PPRE) in intron 1 of the human genes additional information; Homo sapiens [Weber 2020]
- major transcriptional regulators of RetSat are the nuclear peroxisome proliferator-activated receptor alpha (PPARalpha) in organs such as liver and PPARgamma in adipose tissue through a PPAR-response element (PPRE) in intron 1 of the murine genes additional information; Mus musculus [Weber 2020]
- RetSat mRNA and protein expression is robustly upregulated during the differentiation of white pre-adipocytes of human origin (up-regulated); Homo sapiens [Weber 2020]
- up-regulated (incubation of mature adipocytes with pioglitazone or the non-thiazolidinedione ligand GW7845 increases RetSat mRNA expression, peroxisome proliferator activated receptor gamma, PPARgamma, is required for RetSat expression in mature adipocytes); Mus musculus, Homo sapiens [Schupp 2009]
- up-regulated (major transcriptional regulators of RetSat expression include peroxisome proliferator-activated receptor alpha (PPARalpha) and forkhead box O1 (FoxO1) in liver, and PPARgamma in adipose tissue, where RetSat's expression is robustly induced during the differentiation of precursor cells into adipocytes); Homo sapiens [Heidenreich 2017]

Localisation:
- endoplasmic reticulum; Danio rerio [Moise 2007]
- endoplasmic reticulum (primarily); Mus musculus, Homo sapiens [Heidenreich 2017]
- endoplasmic reticulum membrane RetSat is predominantly in the endoplasmic reticulum (ER) where it colocalizes with the ER marker protein disulfide isomerase; Homo sapiens [Weber 2020]
- endoplasmic reticulum membrane the enzyme has an N-terminal signal peptide (aa 1-18), that targets the nascent protein to the membrane of the endoplasmic reticulum, and a dinucleotide-binding domain (aa 73-118). There are several hydrophobic stretches, such as aa 567-587, that may be transmembrane domains. RetSat is predominantly in the endoplasmic reticulum (ER) where it colocalizes with the ER marker protein disulfide isomerase; Mus musculus [Weber 2020]
- membrane; Danio rerio [Moise 2007]
- membrane (associated to); Mus musculus [Moise 2004]
- perinuclear staining in cells overexpressing RetSat and nuclear staining of endogenous RetSat in primary mouse hepatocytes are observed; Mus musculus [Weber 2020]

Source tissue:
- hatchling; Danio rerio [Moise 2007]
- 3T3-L1 cell; Mus musculus [Schupp 2009, Heidenreich 2017]
- adipocyte; Mus musculus, Homo sapiens [Schupp 2009, Heidenreich 2017]
- adipose tissue; Homo sapiens, Mus musculus [Moise 2009, Heidenreich 2017, Weber 2020]
- adult; Danio rerio [Moise 2007]
- BOSC-23 cell; Homo sapiens [Schupp 2009]
- brown adipose tissue; Mus musculus [Weber 2020]
- embryonic stem cell; Mus musculus [Weber 2020]
- fibroblast; Mus musculus [Nagaoka-Yasuda 2007, Weber 2020]
- heart low enzyme content; Mus musculus [Weber 2020]
- HEK-293 cell; Homo sapiens [Moise 2009]
- HEK-293T cell; Homo sapiens [Schupp 2009]
- hepatocyte (primary); Mus musculus [Heidenreich 2017]
- intestine; Mus musculus, Danio rerio [Moise 2004, Moise 2007, Weber 2020]
- kidney; Mus musculus, Homo sapiens [Moise 2004, Heidenreich 2017, Weber 2020]
- kidney high enzyme content; Mus musculus [Weber 2020]
- liver; Mus musculus, Danio rerio, Homo sapiens [Moise 2004, Moise 2005, Moise 2007, Moise 2009, Heidenreich 2017, Weber 2020]
- liver high enzyme content; Mus musculus [Weber 2020]
- NIH-3T3 cell; Mus musculus [Weber 2020]
- P-19 cell (pluripotent embryonal carcinoma cells with high enzyme mRNA level, quantitative real-time PCR expression analysis); Mus musculus [Chen 2011]
- Retsat expression is well detectable in undifferentiated precursor cells; Mus musculus [Weber 2020]
- skeletal muscle low enzyme content; Mus musculus [Weber 2020]
- white adipose tissue; Mus musculus [Weber 2020]

Variants:
- generation of RetSat-/- mice, phenotype in comparison to wild-type mice, overview; Mus musculus [Moise 2010]
- mouse hepatocytes and 3T3-L1 adipocytes are depleted of RetSat by siRNA for 48 h, phenotype, detailed overview; Mus musculus [Heidenreich 2017]
- E34A (mutant, mutation within the highly conserved region of the dinucleotide-binding motif); Mus musculus, Homo sapiens [Schupp 2009]
- E96A (mutant, mutation within the highly conserved region of the dinucleotide-binding motif); Mus musculus, Homo sapiens [Schupp 2009]
- mice with germline deletion of Retsat show no differences in hepatic triglycerides, cholesterol, phospholipids, or non-esterified fatty acids (NEFAs) when analyzed on a mixed 129Sv/C57BL/6 background. When backcrossed to C57BL/6N, hepatic triglycerides are increased, irrespective of feeding normal chow or HFD, whereas the abundance of many polar unsaturated lipid species is decreased. Although showing increased body weight, the whole-body and liver-specific insulin sensitivity of RetSat-deficient mice is not impaired. In contrast to these results are findings from adult C57BL/6J mice with acute liver-specific RetSat depletion. When fed normal chow, liver-specific RetSat knockdown does not induce major abnormalities. But when fed on a HFD, these mice accumulate fewer triglycerides in liver and show lower levels of triglycerides and NEFAs in the circulation. Moreover, blood glucose and insulin levels are reduced, in conjunction with increased glucose tolerance but comparable insulin sensitivity. Mechanistically, this is associated with decreased mRNA, protein, and target gene expression of carbohydrate response element-binding protein (ChREBP); Mus musculus [Weber 2020]

Molecular weight:
- 60000 Da (determined by SDS-PAGE and Western Blot analysis); Mus musculus, Homo sapiens [Schupp 2009]
- 67000 about; Mus musculus [Weber 2020]

Cloning:
- expressed in NIH-3T3 cells and HEK-293 cells; Mus musculus [Nagaoka-Yasuda 2007]
- expressed in T-REx-293 cells; Danio rerio [Moise 2007]
- into the Xho I site of pCDNA4/TO and expressed in T-REx-293 cells, cloned into the vector pCRII-TOPO; Danio rerio [Moise 2007]
- quantitative real-time PCR expression analysis; Mus musculus [Chen 2011]
- the cDNA for the mouse enzyme is cloned from reverse transcribed RNA of retina and retinal pigment endothelium and used to establish human embryonic kidney (HEK-293) cells with or without ectopic protein expression; Mus musculus [Weber 2020]

Application:
- conserved function but altered specificity of RetSat in vertebrates; Mus musculus, Danio rerio [Moise 2007]
- analysis (the mouse pluripotent P-19 cell metabolizes retinol to atRA and thus can be used in a cell-based screen for disruptors of the pathway. The disruption of the pathway is easily detected and quantitated, the P-19 cell provides an in vitro model system for identifying and exploring the mechanism of action of chemicals that interfere with the critical cellular pathway); Mus musculus [Chen 2011]
- medicine (RetSat plays an important role in the biology of adipocytes, where it favors normal differentiation, yet is reduced in the obese state, RetSat is thus a novel target for therapeutic intervention in metabolic disease); Mus musculus, Homo sapiens [Schupp 2009]
- medicine (enzyme RetSat is a critical regulator of liver metabolism functioning upstream of ChREBP. Pharmacological inhibition of liver RetSat may represent a therapeutic approach for steatosis); Homo sapiens [Heidenreich 2017]

Enzyme: EC 1.3.99.23: all-trans-retinol 13,14-reductase.
Synonyms: (13,14)-all-trans-retinol saturase, 13,14-dihydroretinol saturase, all-trans-13,14-dihydroretinol saturase, all-trans-retinol:all-trans-13,14-dihydroretinol saturase, retinol saturase, RetSat, RetSat A
KEGG pathways: Retinol metabolism
Protein:
- Mus musculus, Homo sapiens [Moise 2005, Moise 2007, Moise 2009, Schupp 2009, Chen 2011]
- C57BL/6 mice; Mus musculus [Moise 2010]
- retsat (Q5BLE8); Danio rerio [Moise 2007, Weber 2020]
- Retsat (Q64FW2); Mus musculus, Mus musculus C57BL/6J [Moise 2004, Nagaoka-Yasuda 2007, Heidenreich 2017, Weber 2020]
- RETSAT (Q6NUM9); Homo sapiens [Heidenreich 2017, Weber 2020]
- Retsat (Q8VHE9); Rattus norvegicus [Weber 2020]
Names used:
- (13,14)-all-trans-retinol saturase; Mus musculus [Moise 2005]
- 13,14-dihydroretinol saturase; Mus musculus [Chen 2011]
- all-trans-13,14-dihydroretinol saturase; Mus musculus [Chen 2011]
- all-trans-retinol:all-trans-13,14-dihydroretinol saturase; Mus musculus [Moise 2005]
- rat mammary tumor 7; Rattus norvegicus [Weber 2020]
- retinol saturase; Mus musculus, Danio rerio, Homo sapiens, Rattus norvegicus [Moise 2005, Moise 2007, Moise 2009, Schupp 2009, Moise 2010, Heidenreich 2017, Weber 2020]
- retinol saturase (regulates retinoid metabolism and sensitivity to oxidative stress); Mus musculus [Nagaoka-Yasuda 2007]
- RetSat; Mus musculus, Homo sapiens, Danio rerio, Rattus norvegicus [Moise 2004, Moise 2005, Moise 2007, Moise 2009, Schupp 2009, Moise 2010, Chen 2011, Heidenreich 2017, Weber 2020]
- RetSat A; Danio rerio [Moise 2007]
- Rmt7; Rattus norvegicus [Weber 2020]

References:
[Moise 2004] Moise, A.R.; Kuksa, V.; Imanishi, Y.; Palczewski, K. Identification of all-trans-retinol:all-trans-13,14-dihydroretinol saturase (2004), J. Biol. Chem., 279, 50230-50242.
[Moise 2005] Moise, A.R.; Kuksa, V.; Blaner, W.S.; Baehr, W.; Palczewski, K. Metabolism and transactivation activity of 13,14-dihydroretinoic acid (2005), J. Biol. Chem., 280, 27815-27825.
[Moise 2007] Moise, A.R.; Isken, A.; Dominguez, M.; Lera, A.R.; Lintig, J.; Palczewski, K. Specificity of zebrafish retinol saturase: formation of all-trans-13,14-dihydroretinol and all-trans-7,8-dihydroretinol (2007), Biochemistry, 46, 1811-1820.
[Nagaoka-Yasuda 2007] Nagaoka-Yasuda, R.; Matsuo, N.; Perkins, B.; Limbaeck-Stokin, K.; Mayford, M. An RNAi-based genetic screen for oxidative stress resistance reveals retinol saturase as a mediator of stress resistance (2007), Free Radic. Biol. Med., 43, 781-788.
[Moise 2009] Moise, A.R.; Alvarez, S.; Dominguez, M.; Alvarez, R.; Golczak, M.; Lobo, G.P.; von Lintig, J.; de Lera, A.R.; Palczewski, K. Activation of retinoic acid receptors by dihydroretinoids (2009), Mol. Pharmacol., 76, 1228-1237.
[Schupp 2009] Schupp, M.; Lefterova, M.I.; Janke, J.; Leitner, K.; Cristancho, A.G.; Mullican, S.E.; Qatanani, M.; Szwergold, N.; Steger, D.J.; Curtin, J.C.; Kim, R.J.; Suh, M.J.; Suh, M.; Albert, M.R.; Engeli, S.; Gudas, L.J.; Lazar, M.A. Retinol saturase promotes adipogenesis and is downregulated in obesity (2009), Proc. Natl. Acad. Sci. USA, 106, 1105-1110.
[Moise 2010] Moise, A.R.; Lobo, G.P.; Erokwu, B.; Wilson, D.L.; Peck, D.; Alvarez, S.; Dominguez, M.; Alvarez, R.; Flask, C.A.; de Lera, A.R.; von Lintig, J.; Palczewski, K. Increased adiposity in the retinol saturase-knockout mouse (2010), FASEB J., 24, 1261-1270.
[Chen 2011] Chen, Y.; Reese, D.H. The retinol signaling pathway in mouse pluripotent P19 cells (2011), J. Cell. Biochem., 112, 2865-2872.
[Heidenreich 2017] Heidenreich, S.; Witte, N.; Weber, P.; Goehring, I.; Tolkachov, A.; von Loeffelholz, C.; Doecke, S.; Bauer, M.; Stockmann, M.; Pfeiffer, A.F.H.; Birkenfeld, A.L.; Pietzke, M.; Kempa, S.; Muenzner, M.; Schupp, M. Retinol saturase coordinates liver metabolism by regulating ChREBP activity (2017), Nat. Commun., 8, 384 .
[Weber 2020] Weber, P.; Flores, R.E.; Kiefer, M.F.; Schupp, M. Retinol saturase more than the name suggests (2020), Trends Pharmacol. Sci., 41, 418-427 .